2-methylpropan-1-amine,FADH2:O2 N-oxidoreductase
KEGG reaction R11404

[Equation]
2-Methylpropanamine + Reduced FMN + Oxygen <=> N-(2-Methylpropanyl)hydroxylamine + FMN + H2O

[Compounds]
* H2O (C00001, H2O)
* Oxygen (C00007, O2)
* FMN (C00061, C17H21N4O9P)
* Reduced FMN (C01847, C17H23N4O9P)
* 2-Methylpropanamine (C02787, C4H11N)
* N-(2-Methylpropanyl)hydroxylamine (C21369, C4H11NO)

[Substrate-product pairs]
* 2-Methylpropanamine / N-(2-Methylpropanyl)hydroxylamine (RC00298)

[Enzymes]
* isobutylamine N-monooxygenase (EC 1.14.14.30)

[Cross-references]
* RHEA: 49807
